Dexamethasone
Rodentia, Comparative Toxicogenomics Database, MeSH D003907

Interactions in context:
- Dexamethasone binds to and results in increased activity of NR1I2 protein (PMID 16054614)
